CCDC30 (Homo sapiens): relations recorded in Comparative Toxicogenomics Database

CCDC30 is affected by 4,4'-sulfonyldiphenol [PMID 31601247]; Aflatoxin B2 alpha [PMID 30157460]; aflatoxin B1 [PMID 30157460]; benzo[a]pyrene [PMID 21871943, 22316170, 27901495, 32234424]; benzo[e]pyrene [PMID 30157460]; bisphenol A [PMID 31601247]; formaldehyde [PMID 27905399]; fulvestrant [PMID 31601247]; hydrogen peroxide [PMID 18951874]; methapyrilene [PMID 30157460]; propanal [PMID 26079696]; silicon dioxide [PMID 25895662]; sodium arsenite [PMID 34032870]; theophylline [PMID 18951874]; valproic acid [PMID 37505509].